Organism: Pseudomonas aeruginosa UCBPP-PA14
EC: 5.4.3.8
Copies in the complex: 2

## Reactions catalysed
8 (S)-4-amino-5-oxopentanoate => 8 5-Aminolevulinic acid

Enzyme or complex: glutamate-1-semialdehyde aminotransferase (Glutamate-1-semialdehyde 2,1-aminomutase, hemL, UniProt Q02SE5)